A KEGG ortholog group

[Functional classification]
  KEGG Orthology (KO) > Brite Hierarchies > Protein families: signaling and cellular processes > Domain-containing proteins not elsewhere classified
  Domain-containing proteins not elsewhere classified > Fibronectin (FN) domain-containing proteins > Fibronectin type II domain-containing proteins

This ortholog is epididymal sperm-binding protein 1.
KEGG ortholog K24475
Symbol: ELSPBP1

[Genes in model organisms]
  Homo sapiens (human): ELSPBP1

[References]
  Saalmann A et al. Novel sperm-binding proteins of epididymal origin contain four fibronectin type II-modules. PMID:11144225
